Toll-Like Receptor 3 and Suppressor of Cytokine Signaling Proteins Regulate CXCR4 and CXCR7 Expression in Bone Marrow-Derived Human Multipotent Stromal Cells
Toll-Like Receptor 3 and Suppressor of Cytokine Signaling Proteins Regulate CXCR4 and CXCR7 Expression in Bone Marrow-Derived Human Multipotent Stromal Cells. Suzanne L. Tomchuck, et al. PLoS One. 2012;7(6):e39592. PMC3382127, F7

TLR3 signaling induces cytokine expression and mediates the internalization of both CXCR4 and CXCR7, as well as the degradation of CXCR4. A JAK2/STAT1 pathway is also activated, and subsequent upregulation of SOCS1 and SOCS3 inhibits TLR3-mediated signaling by targeting different branches of the signaling pathways. SOCS1 inhibits STAT1 phosphorylation and CXCR7 internalization, while SOCS3 inhibits IRF1 upregulation and the internalization of both CXCR4 and CXCR7.

Candidate Homo sapiens genes, from OCR of the figure and alias matching: CXCR4, SOCS3, JAK2, STAT1, SOCS1, IRF1, TLR3
Candidate Mus musculus genes, from OCR of the figure and alias matching: Cxcr4, Socs3, Jak2, Stat1, Socs1, Irf1, Tlr3
